HD type 1
Organism: Homo sapiens
Source: UniProt family, subfamily

Members (4):
- HDAC1, HDAC2, HDAC3, HDAC8